Organism: Homo sapiens

Complexes listed under this subunit:
- [this subunit] x2 [PDB; PDB:8xpn, PDB:2a9u]
- [this subunit] x3, RNF41 x3 [PDB; PDB:2gwf]

Subunit: USP8